Candidate Homo sapiens genes, from OCR of the figure and alias matching: SHH, SMO, SUFU
Candidate Mus musculus genes, from OCR of the figure and alias matching: Shh, Smo, Sufu, ba

Caption: Overview of the Sonic Hedgehog signaling pathway. The HH ligand binds to a transmembrane receptor complex formed by the proteins PTCH and Smoothened (SMO). When not bound by the HH ligand, PTCH acts as a regulatory molecule, inhibiting translocation of SMO cilia thereby reducing HH signaling. When HH ligand binds to PTCH, the HH-PTCH complex is degraded by lysosomes which de-represses SMO, upregulating the pathway’s downstream signaling cascade via several proteins including suppressor of fused (SUFU). This ultimately results in release of members of the GLI protein family, such as GLI1, which are ordinarily sequestered in the cytoplasm [,]. GLI1 acts as a transcription factor, which upon release can translocate to the cell nucleus and trigger transcription of genes involved in cell renewal, fate, and survival, as well as angiogenesis [].
Paper: Review of the Molecular Genetics of Basal Cell Carcinoma; Inherited Susceptibility, Somatic Mutations, and Targeted Therapeutics. James M. Kilgour, et al. Cancers (Basel). 2021 Aug;13(15):3870. PMC8345475, F1
Pathway figure: Review of the Molecular Genetics of Basal Cell Carcinoma; Inherited Susceptibility, Somatic Mutations, and Targeted Therapeutics
